NADH + L-1-Pyrroline-3-hydroxy-5-carboxylic acid = NAD+ + trans-4-Hydroxy-L-proline ( Arginine and Proline metabolism )

Organism: Homo sapiens
Source: INOH (Pathway Commons 12) MI0020675

Steps:

1. Oxidation/reduction
L-1-Pyrroline-3-hydroxy-5-carboxylic acid + NADH <=> NAD+ + trans-4-Hydroxy-L-proline
Takes place in: cell
Enzyme or catalyst: PYCRL (PYCR3) | PYCR1

Participating genes (2): PYCR1, PYCR3